# interleukin 33
KEGG ortholog K12967
Symbol: IL33

Pathways:
  Cytokine-cytokine receptor interaction (map04060)
  Necroptosis (map04217)
  Cytosolic DNA-sensing pathway (map04623)
  Influenza A (map05164)

Functional classification:
  KEGG Orthology (KO) > Brite Hierarchies > Protein families: signaling and cellular processes > Cytokines and neuropeptides
  Cytokines and neuropeptides > Cytokines > Interleukins

Genes in model organisms:
  Homo sapiens (human): IL33
  Mus musculus (house mouse): Il33
  Rattus norvegicus (rat): Il33

References:
  Schmitz J et al. IL-33, an interleukin-1-like cytokine that signals via the IL-1 receptor-related protein ST2 and induces T helper type 2-associated cytokines. Immunity 23:479-90 (2005) doi:10.1016/j.immuni.2005.09.015
